Relations of Homo sapiens SIVA1 in PhosphoSitePlus, through Pathway Commons

SIVA1 has its phosphorylation controlled by ABL2 [PMID 11278261]; TYK2 [PMID 20727854].